Type: synthetic organic

Targets:
M1 receptor [CHRM1] (agonist, partial agonist; pKi 4.8; human; PMID 10323594)
M3 receptor [CHRM3] (agonist, partial agonist; pKi 5.1; human; PMID 10323594)
M4 receptor [CHRM4] (agonist, partial agonist; pKi 5.5; human; PMID 10323594)
M5 receptor [CHRM5] (agonist, partial agonist; pKi 5.4; human; PMID 10323594)

Ligand: milameline